Glycine biosynthesis in Shewanella sp. (strain MR-7)

Class: Amino-acid biosynthesis

Sub-pathway: glycine from L-serine
Step 1 of 1: Serine hydroxymethyltransferase, gene glyA (Shewmr7_1160), UniProt Q0HXJ6, EC 2.1.2.1
  (6R)-5,10-methylene-5,6,7,8-tetrahydrofolate + glycine + H2O = (6S)-5,6,7,8-tetrahydrofolate + L-serine [RHEA:15481]
  Cofactors: pyridoxal 5'-phosphate
  Location: Cytoplasm
  Function: Catalyzes the reversible interconversion of serine and glycine with tetrahydrofolate (THF) serving as the one-carbon carrier. This reaction serves as the major source of one-carbon groups required for the biosynthesis of purines, thymidylate, methionine, and other important biomolecules. Also exhibits THF-independent aldolase activity toward beta-hydroxyamino acids, producing glycine and aldehydes, via a retro-aldol mechanism.
  Evidence for the pathway: by sequence model
